ICG 001
Homo sapiens, Comparative Toxicogenomics Database, MeSH C492448

ICG 001 results in increased expression of mRNA:
- A4GALT, AARS1, ABCA3, ABCC3, ABHD14A, ABHD8, ABITRAM, ABL1, ABR, ABRAXAS1, ACAD11, ACCS, ACER3, ACOT13, ACP7, ACTA2, ADAM15, ADAP1, ADAT1, ADCK2, ADCY3, ADGRG1, ADGRG5, ADIRF, ADISSP, ADM2, ADNP2, ADPGK, AEBP2, AGO1, AGO2, AHCTF1, AHR, AHSA1, AIG1, AK1, AKIP1, AKR7A2, AKTIP, ALDH2, ALG13, ALKBH3, ALPG, ALPP, ANAPC16, ANKDD1A, ANKRA2, ANKRD11, ANKRD29, ANKRD30B, ANKRD9, ANO9, ANP32AP1, ANXA3, AOC4P, AP2S1, AP3M2, AP3S2, APBA3, APEX1, APMAP, APOC1, APOE, AQP11, ARB2A, ARFGAP2, ARG2, ARHGAP4, ARHGAP44, ARHGEF19, ARHGEF2, ARHGEF6, ARID3B, ARIH2, ARL16, ARMC1, ARMC7, ARPC1B, ARPC5, ASAH2B, ASAP3, ASB1, ASF1B, ASNS, ASS1, ASXL1, ASXL2, ATF4, ATF5, ATF6, ATOX1, ATP23, ATP5MC2, ATP6AP2, ATP6V0B, ATP6V0E2, ATP6V0E2-AS1, ATP6V1E2, ATP8B3, ATRAID, AVEN, AXL, B3GNT2, B4GALT1, B4GALT4, B4GALT7, B9D1, BABAM2, BACE2, BAIAP2-DT, BAIAP2L1, BBS4, BBX, BCAR3, BCAT1, BCAT2, BCS1L, BEND6, BEST1, BEX2, BEX3, BGN, BIRC3, BIVM, BKGD, BLTP3A, BLVRB, BLZF1, BMS1P1, BOLA2, BRD2, BRICD5, BRPF3, BSDC1, BSN, BTBD2, BTBD6, BTG1, BTG2, BTN3A2, BUB3, BUD31, C12orf57, C12orf75, C17orf58, C19orf48P, C1GALT1, C1orf174, C1orf53, C2CD2 (PMID 26191083)
- C2orf42, C5orf34, C6orf47, CACNA1H, CACNB3, CALB2, CALCOCO2, CALHM2, CALM1, CAMK2G, CAPG, CAPN12, CAPN5, CAPZA2, CARS1, CASK, CASP6, CASP9, CATSPER2, CBS, CBX2, CBX4, CCBE1, CCDC102A, CCDC106, CCDC125, CCDC167, CCDC174, CCDC28A, CCDC43, CCDC77, CCDC92, CCL5, CCM2L, CCN1, CCN2, CCND2, CCNE2, CCNI, CCNQ, CD151, CD164L2, CD276, CD70, CD99L2, CDC16, CDC42BPA, CDC42EP1, CDC42EP2, CDC45, CDK19, CDK2, CDK6, CDKN1A, XTBD1, XTBD1P1, CDR2L, CDS1, CDT1, CEBPB, CEBPD, CEBPG, CECR7, CELSR3, CEMIP, CEP15, CEP43, CEP70, CEP83, CEP85, CERK, CFLAR, CHAC1, CHAF1B, CHD5, CHD6, CHLSN, CHMP4A, CHMP4C, CHST13, CHST15, CHST3, CIAO2B, CIMAP1D, CKAP4, CKMT1A, CKMT1B, CKS1B, CLDN1, CLDN11, CLDN7, CLEC16A, CLIC4, CLIP4, CLPX, CMTM4, CNOT8, CNOT9, CNPY2, COA1, COA3, COA8, COCH, COG3, COG5, COL5A2, COMMD7, COMT, COMTD1, COP1, COX7A2, COX7B, COXFA4L3, CPE, CPSF1, CRACR2B, CRCP, CRIP1, CRIP2, CRTC3, CRYAA, CSAG2, CSF1, CSNK1E, CSPG4, CSRNP2, CSRP2, CTDSP2, CTDSPL, CTH, CTNNA1, CTPS1, CTSB, CTSL, CTSO, CTSV, CTSZ, CTTN, CUEDC1, CUL4B, CUTA, CX3CL1, CXADR, CYB561D1, CYB5R2, CYB5R3, CYBRD1, D2HGDH, DBNDD1, DCAF10 (PMID 26191083)
- DCAKD, DCLRE1A, DCTD, DDAH2, DDIT3, DDIT4, DDOST, DDT, DDX43, DDX46, DDX51, DEK, DENND1B, DENND5B, DENND6B, DEXI, DGCR5, DGCR8, DGLUCY, DHRS3, DHRS4, DHRS4L1, DHX29, DIABLO, DIMT1, DIS3L, DISP1, DLK2, DLL1, DMC1, DNAJA1, DNAJA4, DNAJB11, DNAJC10, DNAJC12, DNAJC28, DNAJC9, DNASE2, DNLZ, DNPEP, DOCK10, DOP1B, DPAGT1, DPF2, DPP7, DPYSL2, DTD1, DTWD2, DUSP19, DUSP28, DUSP5, DUXAP3, DUXAP9, DVL2, DXO, E2F2, E2F4, E4F1, EAPP, EBI3, ECH1, ECHDC2, ECI1, EDARADD, EDEM2, EDF1, EDN1, EFEMP2, EIF1, EIF2AK4, EIF3C, EIF3D, EIF4BP7, EIF6, ELF4, ELL2, ELMOD2, ELP6, EMC4, EMC7, EMD, EME1, EMILIN2, EML2, ENO2, ENO3, EPRS1, ERAP2, ERCC6L2, ERCC6L2-AS1, ERI1, ETF1, ETV5, ETV6, EVA1A, EVI5L, EVL, EXT2, F12, F2R, F3, FAAP100, FAAP20, FAHD2B, SIRAL2, FAM120B, FAM131A, TIMCC, FAM149B1, FAM153B, FAM174B, ZBED11, FAM219B, FAM241A, FAM241B, FAM24B, FAM27E4, FAM43A, FAM50A, FAM53C, FAM86C1P, FAM86C2P, FAM86DP, FAM86HP, FASTKD2, FBLN1, FBXO17, FBXO2, FBXO27, FBXO6, FCF1, FCGBP, FDPS, FEM1A, FERRY3, FGF19, FGF9, FHOD3, FIRRM, FKTN, FLNC, FLOT2, FLVCR2, FLYWCH1, FMC1, FN3KRP, FOXC1, FOXD1, FOXD4, FRMD6-AS1 (PMID 26191083)
- FRS3, FSTL3, FTH1, FTH1P11, FTH1P2, FTH1P20, FTH1P3, FTH1P7, FTL, FUS, FUT6, FXR1, FXYD5, FZD1, GABARAPL1, GADD45A, GADD45B, GALNT12, GANAB, GARRE1, GARS1, GBP4, GCA, GCNT3, GDF15, GEMIN4, GEMIN6, GFPT1, GGCX, GGPS1, GINS3, GIT2, GJB2, GJC1, GLG1, GM2A, GMDS, GNG5, GNPDA1, GNPTG, GNS, GOLGA2P10, GOLGA8A, GOLT1B, GOT1, GPCPD1, GPR137B, GPRC5A, GPT2, GPX8, GRAMD1A, GRHPR, GRIN3B, GRSF1, GSDMB, GSDME, GSE1, GSTO2, GSTP1, GTF2E2, GTF2H5, GUSB, HADHB, HAGH, HAUS2, HAX1, HBEGF, HDDC3, HDHD2, HDHD3, HELZ2, HERC5, HERPUD1, HES2, HES4, HES6, HEXD, HEYL, HGH1, HINT1, HINT2, HKDC1, HLA-A, HLA-B, HLA-E, HLA-F, HLA-H, HMG20B, HNRNPA1P36, HNRNPH3, HOXA5, HOXA9, HOXB2, HOXB5, HOXB7, HOXC8, HOXC9, HPS6, HRK, HSD17B7, HSPA1B, HSPA5, HSPA9, HSPB1P1, HSPD1P4, HSPH1, HTRA1, HYPK, IARS1, ICAM1, IDH1, IDNK, IFI35, IFIH1, IFIT2, IFIT3, IFITM1, IFITM2, IFITM3, IFNAR1, IFNGR1, IFNGR2, IGFBP6, IGIP, IGSF3, IL10RB, IL18, IL20RB, IMMP1LP1, IMMP2L, IMPA2, INAFM1, INHBE, INIP, INPPL1, INTS1, INTS6, IQSEC1, IRAK2, IRF1, IRF2BP2, IRX3, ISCU, ISG15, ISY1, ITGA5, ITGB2, ITGB5, ITM2C, ITPK1-AS1 (PMID 26191083)
- ITPKA, ITPR3, ITPRIPL2, JAGN1, JDP2, JOSD1, JUN, KANSL2, KATNIP, KAZALD1, KCNG1, KCNH6, KCNMA1, KCTD14, KCTD15, KCTD20, KCTD5, KDELR3, KDM2B, KDSR, KHDC1, KHDRBS3, KIF1A, KIF3B, KITLG, KLC1, KLF11, KLF13, KLF6, KLHDC2, KLHL29, KLHL35, KLHL36, KLHL42, KLK6, KLK7, KMT5B, KPNA4, KRCC1, KRT16P3, KRT18P13, KRT18P28, KRT18P55, KRT7, KRTCAP2, LACTB2, LAGE3P1, LAMA5, LAMC2, LAMC3, LAMP3, LAMTOR2, LANCL2, LAPTM4B, LARP6, LARS1, LAT2, LCN2, LCOR, LDAF1, LEMD2, LEP, LEPROT, LEPROTL1, LGALS8, LGMN, LHFPL2, LHPP, LILRB3, LINC00294, LINC00957, LINC01018, LINC01160, LINC01205, LITATS1, LMO4, LOXL4, LPP, LRP3, LRP5L, LRRC14, LRRC28, LRRC37BP1, LRRC40, LRRC41, LRRC49, LRRC56, LRRC57, LSM10, LTB, LTO1, LYRM7, LZIC, LZTR1, MACROD1, MACROH2A1, MACROH2A2, MAGEB6B, MAGEE1, MAGT1, MAL2, MALT1, MAN1A1, MAN2B2, MAP1B, MAP1LC3B, MAP3K20, MAP3K6, MAPK12, MAPK6, MAPKAPK3, MARCKS, MARS1, MAT2B, MATN2, MATR3, MBD4, MBD6, MBOAT1, MC1R, MCCC1, MCM10, MCM8, MCMDC2, MDH1, MDK, MED10, MED29, MED8, MEG3, MEGF6, MEIS3P1, METAP1, METTL1, METTL21A, METTL22, MFSD11, MGME1, MGMT, MIF4GD, MILR1, MIR129-2, MKNK2, MLKL, MLLT6, MLPH, MMD, MOCOS, MORF4L1, MORN4 (PMID 26191083)
- MRM2, MRPL17, MRPL18, MRPL32, MRPL33, MRPL35, MRPL51, MRPS16, MRPS24, MRPS30, MRPS35, MSANTD3, MSANTD4, MSH3, MSRB2, MT1G, MT1IP, MT1M, MT1P3, MT1X, MTHFD1L, MTHFD2, MTHFD2L, MTHFS, MTMR6, MTMR9, MTO1, MTPN, MUC1, MX1, MXD4, MXRA5, MYADM, MYDGF, MYG1, MYH10, MYL12B, MYL6, MYL6B, MYL9, MYLIP, N4BP2, N4BP2L2, NABP1, NACA2, NADSYN1, NAPRT, NARS1, NAT9, NBL1, NBPF8, NCAPD3, NCBP1, NCBP3, NCK2, NCOA1, NCSTN, NDUFA11, NDUFA13, NDUFAF6, NDUFAF7, NDUFB3, NDUFB6, NDUFS8, NEMF, NENF, NEURL1B, NFAT5, NFE2L1, NFKBIA, NFKBIE, NIBAN1, NICN1, NIF3L1, NINJ1, NIP7, NIT2, NKAIN2, NKTR, NLGN2, NLRX1, NMI, NMRAL1, NOTCH1, NPEPL1, NPIPA1, NPM3, NPRL3, NQO2, NR2F6, NSMAF, NSMCE1, NSMCE4A, NSUN4, NT5C, NT5C2, NT5DC2, NT5DC3, NUBP1, NUBPL, NUP42, NUP43, NUPR1, NXF1, NXN, NXT1, OAZ2, OCEL1, OPLAH, OPTN, OR2A1, OR2A9P, OSBPL1A, OSBPL5, OSGIN1, OSGIN2, OXLD1, OXR1, P2RX4, P4HA2, PABPC1L, PAFAH1B1, PAIP2, PAM16, PARD6A, PARP12, PARP14, PARP3, PARP4, PARVA, PAWR, PAXIP1-DT, PCBD1, PCGF6, PCK2, PCMTD1, PDCD4, PDE6D, PDGFC, PDHB, PDIA5, PDIA6, PDIK1L, PDSS2, PDXK, PDZD4, PEA15, PES1, PFDN6, PGAP2 (PMID 26191083)
- PGAP3, PHB1, PHF5A, PHGDH, PHLDB1, PHTF1, PI4K2B, PICK1, PIGQ, PIGT, PIGX, PIH1D1, PIK3C2B, PIK3R2, PIM2, PIN4P1, PIP4K2B, PIR, PITX1, PLA2G2D, PLA2G4B, PLAAT3, PLAAT4, PLAU, PLAUR, PLCG2, PLD3, PLEKHB2, PLEKHG4, PLEKHH3, PLEKHM2, PLOD1, PLPP6, PLSCR3, PLTP, PLXNA1, PMAIP1, PMM1, PNMA2, PNMA3, PNPLA7, PNPLA8, PNPT1, POC1A, POC1B, POFUT1, POGK, POLE2, POLR2H, POM121C, POMGNT1, PPFIBP2, PPIAP31, PPIC, PPIL6, PPM1E, PPM1F, PPM1K, PPM1M, PPP1R11, PPP1R15A, PPP1R16A, PPP2R1B, PRAF2, PRCP, PRDM4, PRDX5, PREPL, PRIM2, PRKCQ-AS1, PRNP, PRPF38B, PRR14, PRRT3, PRRX2, PRSS3, PRXL2A, PSAP, PSMA6, PSMB7, PSMB8, PSMB9, PSMC1, PSMC3IP, PSMD8, PSME2, PSME3IP1, PTGFRN, PTGR2, PTPN11, PTPN20, PTPRF, PTS, PURB, PUS7L, PVR, PWWP3A, PWWP3B, PYCARD, PYCR1, PYGB, QDPR, QNG1, QRFPR, R3HCC1L, RAB11A, RAB11FIP2, RAB11FIP3, RAB11FIP5, RAB18, RAB22A, RAB25, RAB32, RAB3IL1, RAB40C, RAB42P1, RAB5A, RAB6B, RAB8A, RAD1, RAD54L, RALGPS1, RAMP2-AS1, RAP1GAP, RAPGEF1, RARS2, RASD2, RASSF7, RAX2, RBCK1, RBM12B, RBM14, RBM18, RBM3, RBMS1, RCOR2, REPIN1, RETSAT, RFC1, RFPL4A, RFX7, RGCC, RGS11, RGS2, RHBDF1, RHOQ, RHOQP3, RILPL1, RIMS3, RIPK1 (PMID 26191083)
- RIPOR1, RITA1, RN7SL1, RNA18SN4, RNA28SN4, RNA5S9, RNASET2, RND3, RNF114, RNF168, RNF170, RNF220, RNF44, RNF5P1, RNFT2, RNPEP, RNU1-1, RNU1-3, RNU1-4, RNVU1-18, RPAIN, RPL18AP16, RPL21P68, RPL22, RPL27A, RPL29P11, RPL35P2, RPL7L1, RPL7L1P9, RPP21, RPRD2, RPS10P14, RPS15, RPS16, RPS19, RPS2, RPS26P55, RPS28P6, RPS2P11, RPS2P5, RPS2P51, RPS2P55, RPS2P9, RPS3AP39, RPS6KA1, RPS6KB2, RPS9P4, RPSAP18, RRN3, RRP8, RSL24D1, RTCA, RUNDC3B, RUSC1, RUSF1, RYR1, S100A11, SAE1, SAFB, SAMD9, SAMM50, SAP30, SARAF, SBF1, SCAP, SCARB2, SCARNA3, SCARNA9, SCCPDH, SCNN1A, SCNN1D, SCRN1, SDF2, SDHAP1, SDSL, SEC11C, SEC61A1, SEL1L3, SELENOM, SELENOW, SEMA3F, SEMA4C, SEMA4D, SEMA6B, SERINC2, SERPINA1, SERPINA3, SERPINB1, SERPINB8, SERPINE1, SERPINE2, SERPINH1, SERTAD2, SESN2, SFXN4, SGPL1, SGSM2, SH3GL1, SHCBP1, SHISA5, SHMT2, SIL1, SIPA1, SIPA1L2, SIRPA, SIX5, SKA3, SLC10A3, SLC12A2-DT, SLC12A8, SLC15A3, SLC16A10, SLC16A12, SLC16A14, SLC16A5, SLC19A2, SLC24A1, SLC25A10, SLC25A22, SLC25A23, SLC25A28, SLC25A36, SLC25A43, SLC25A51, SLC27A2, SLC29A4, SLC29A4P1, SLC2A3P1, SLC2A4RG, SLC2A8, SLC35A3, SLC35B3, SLC35D2, SLC35F2, SLC38A1, SLC38A2, SLC39A11, SLC3A2, SLC43A2, SLC44A2, SLC44A3, SLC44A4, SLC45A1, SLC47A1, SLC4A5, SLC50A1, SLC5A8, SLC66A3, SLC6A9, SLC71A3P (PMID 26191083)
- SLC7A1, SLC7A11, SLC7A5, SLC7A5P2, SLC8B1, SLC9D1, SLX4IP, SMARCA5, SMC6, SMCR5, SMG5, SMIM1, SMIM14, SMIM19, SMIM3, SNAPC1, SNAPC2, SNF8, SNHG15, SNHG29, SNHG32, SNHG5, SNHG6, SNORA63, SNORC, SNORD12C, SNORD3A, SNORD3C, SNORD3D, SNTB2, SOX18, SOX8, SPATA20, SPATA2L, SPDYE6, SPIN1, SPIN4, SPINT2, SPPL2A, SPR, SPSB1, SPSB2, SPSB3, SQSTM1, SRA1, SRF, SRGN, SRI, SRXN1, SSH1, SSPN, SSU72, SSX2IP, ST3GAL3, STAG3L2, STAT6, STC2, STEAP1B, STOX2, STRADB, STRBP, STX10, STX16, STX3, SULT1A1, SUMF2, SWI5, SYF2, SYNGR3, SYT11, TACSTD2, TAF10, TAF15, TAGLN, TANK, TAP1, TAPT1-AS1, TATDN1, TATDN3, TBC1D19, TBC1D20, TBCB, TBL1X, TCAF1, TCEA3, TCF25, TEDC1, TESC, TESK1, TFB1M, TFB2M, TFPI, TGFB1I1, TGFBRAP1, TGOLN2, THAP4, THAP6, THBS3, THNSL2, THY1, TIGD2, TIGD5, TIMELESS, TIMM10, TINF2, TJAP1, TLCD5, TLE1P1, TM2D1, TM6SF1, TM7SF3, TMBIM4, TMED1, TMED9, TMEM106A, TMEM106B, TMEM114, TMEM116, TMEM125, TMEM144, TMEM14A, TMEM14C, TMEM14DP, TMEM150A, TMEM154, TMEM17, TMEM171, TMEM179B, TMEM183BP, TMEM192, TMEM205, TMEM238, TMEM243, TMEM258, TMEM268, TMEM33, TMEM38A, TMEM41A, TMEM44, TMEM54, TMEM59, TMEM62, TMEM79, TMX4, TNFRSF10A, TNFRSF14, TNFRSF21, TNIP1, TNPO3, TOX2 (PMID 26191083)
- TP53I13, TPRG1L, TPST2, TRABD, TRAF3IP2, TRIB3, TRIM24, TRIM4, TRIM41, TRIM6, TRIM8, TRIP6, TRMT1, TRMT112, TRMT1L, TRPM4, TSEN15, TSEN2, TSKU, TSPAN17, TSPAN18, TSPAN3, TSPAN31, TSPAN33, TSPAN9, TSPO, TSTD1, TTL, LRRC74BNL, TUBB2B, TUBE1, TXLNA, TXNDC15, TXNIP, TXNL4B, TYK2, TYSND1, U2AF1L4, UBAC2, UBASH3B, UBB, UBE2E2, UBE2G1, UBE2J1, UBE2M, UBE2N, UBE2Q1, UBL4A, UBLCP1, UBN1, UBQLN4, UBR2, UBR5, UBXN1, UFC1, UFM1, UGGT2, UHMK1, UIMC1, ULBP1, UNC119, UNC50, UNK, UPF3B, UPK3BL1, UPP1, URGCP, URM1, UROS, USP9X, UST, UTP14C, VAMP5, VAT1, VCAN, VEGFB, VGLL4, VHL, VKORC1, VLDLR-AS1, VMA21, VPS35, VPS37C, VPS52, WARS1, WASHC1, WASHC3, WBP1, WDR1, WDR12, WDR18, WDR27, WDR41, WDR53, WDR54, WDR72, WDR83, WDSUB1, WIPF1, WIPF3, WIPI1, WWC1, WWC3, XBP1, XPNPEP1, XPOT, XRCC6, XXYLT1, YARS1, YBX1, YBX3, YIF1A, YIPF3, YIPF5, YTHDF1, YWHAH, ZBTB40, ZBTB43, ZBTB8A, ZC2HC1A, ZCWPW1, ZDHHC11, ZDHHC14, ZDHHC16, ZDHHC23, ZFAND2A, ZFAND2B, ZFAND3, ZFP36, ZFP36L1, ZFP90, ZHX3, ZMIZ1, ZMIZ2, ZMYND11, ZNF12, ZNF14, ZNF148, ZNF185, ZNF202, ZNF213, ZNF219, ZNF223, ZNF239, ZNF252P, ZNF26, ZNF264, ZNF277, ZNF318, ZNF358 (PMID 26191083)
- ZNF362, ZNF425, ZNF430, ZNF467, ZNF486, ZNF562, ZNF573, ZNF608, ZNF621, ZNF641, ZNF652, ZNF653, ZNF664, ZNF672, ZNF682, ZNF7, ZNF738, ZNF77, ZNF770, ZNF777, ZNF780B, ZNF786, ZNF787, ZNF83, ZNF839, ZP3, ZPR1, ZRSR2, ZSWIM4, ZZEF1 (PMID 26191083)

ICG 001 results in decreased expression of mRNA:
- ABCA11P, ABCB6, ABCC1, ABCD1, ABCD3, ABCE1, ACAT2, ACIN1, ACLY, ACTG1, ACTG1P4, ACTMAP, ACTR3, ACTR6, ACYP1, ADA, ADAT3, ADD1, ADGRE5, ADGRG6, ADORA2B, AGBL5, AHCY, AHCYL1, AIDA, AK2P2, AKAP12, AKR1C3, AKT1S1, ALG1, ALG1L7P, ALG9, ALYREF, AMMECR1L, AMOT, ANAPC15, ANG, ANKMY2, ANKRD1, ANKRD10, ANLN, ANP32A, ANPEP, ANTXR2, ANXA1, ANXA2R, ANXA5, AP1G1, AP2A1, AP2B1, AP5M1, AP5S1, APAF1, APEH, APEX1, APIP, APOBEC3F, APP, APRT, ARAP3, ARCN1, ARF5, ARFIP1, ARHGAP1, ARHGAP12, ARHGAP19, ARHGDIA, ARHGDIB, ARIH1, ARL14, ARL4A, ARMC5, ARPC4, ARPP19, ARRDC4, ASB9, ASCC1, ASPH, ASPM, ATAD2, ATL2, ATOSB, ATP1B1, ATP2A2, ATP5F1C, ATP5F1E, ATP5MF, ATP5PB, ATXN7L3B, AUH, AZI2, B4GALT6, BAIAP2, BBOF1, BBS10, BCAR1, BCKDHA, BCL2L1, BCL6, BCL9L, BCYRN1, BFSP1, BLVRA, BOP1, BORA, BRI3BP, BRK1, BRMS1, BTF3, BUB1, BUB1B, BZW1P2, BZW2, C10orf88, C11orf68, C1orf159, C1orf35, CACTIN, CALCB, CALR, CAMLG, CAND1, CANT1, CANX, CAP1, CAPZB, CARD19, CARMIL1, CAT, CBFB, CBLC, CBR4, CBX3P9, CCAR1, CCDC34, CCDC86, CCNA2, CCNB1, CCNF, CCNG1, CCNK, CCNL1, CCNT1, CCT2, CCT3, CCT5, CCT8P1, CD164, CD59, CDC25A (PMID 26191083)
- CDC25C, CDC42, CDC42P2, CDC6, CDK12, CDK13, CDK7, CDKN1B, CDKN2AIP, CENPA, CENPE, CENPF, CENPI, CENPT, CEP55, CERS2, CFAP119, CFL1, CHCHD1, CHCHD10, CHMP2B, CHTF18, CITED2, CKAP2, CKB, CKS2, CLBA1, CLCN6, CLIC4P1, CLINT1, CLIP2, CLK2, CLN8, CLTA, CLUH, CMC1, CMSS1, CNIH1, CNOT3, CNPY3, CNTNAP1, CNTNAP2, CNTROB, COG6, COIL, COPB1, COPE, COPZ1, COQ8A, CORO1C, CORO6, COX16, COX7A2L, CPNE1, CPNE3, CPOX, CPTP, CRABP2, CREBZF, CRISPLD2, CSE1L, CSF2RA, CSRNP1, CTR9, CTSK, CUEDC2, CUTC, CWC22, CWF19L1, CYB5B, CYBA, CYBC1, CYCS, CYP24A1, CYP27B1, CYP51A1, CYTOR, DACT2, DAXX, DCAF13, DCAF15, DCAF7, DCTN3, DDAH1, DDX23, DDX24, DDX39A, DDX39B, DDX3X, DDX41, DDX50, DDX52, DDX60L, DEPTOR, DESI1, DHCR24, DHCR7, DHRS1, DHX15, DHX29, DHX36, DIAPH1, DICER1-AS1, DIP2B, DIPK1A, DKK1, DLAT, DLEU1, DLG4, DMKN, DMTN, DNAJC2, DOHH, DPM1, DPM3, DPYSL3, DR1, DRAP1, DRG1, DROSHA, DSTN, DTL, DUSP3, DYNC2I2, DYNLRB1, DYNLT1, EAF1, EARS2, EBNA1BP2, ECD, EEF1B2P6, EEF1D, EEF2, EEIG2, EFHD2, EFNB2, EFTUD2, EGR1, EID3, EIF2A, EIF2B2, EIF2S3, EIF3F, EIF3G, EIF3I, EIF4A1, EIF4A1P4, EIF4A2, EIF4A3, ELF3 (PMID 26191083)
- ELK1, ELL3, ELMOD1, ELOVL2, ELOVL5, ENC1, ENSA, ENY2, EPAS1, EPCAM, EPHA2, EPOP, ERCC6L, ERGIC3, ERICH1, ESPL1, ESRP1, ETFA, ETNK2, ETS1, EXOC1, EZR, F2RL1, FABP5, FAH, FAM111A, FAM133CP, FAM13B, FAM162A, FAM171A1, FAM222A, FAM234A, FAM3C, RUMY4, FAM76B, SACK1D, FAM91A1, TSLIG3A, FAR1, FARSA, FASTKD3, FBXL12, FBXO3, FBXO5, FGFR1OP2, FGFR3, FGFRL1, FH, FIGNL1, FJX1, FKBP1A, FKBP1C, FKBP4, FKBP5, FLII, FLVCR1, FNTA, FOSL1, FOXF2, FURIN, FUT3, FZD2, FZD7, GAD1, GADD45GIP1, GALNT2, GARIN5A, GATA2, GBF1, GCAT, GDI2, GEM, GFUS, GGA2, GHDC, GINS2, GLRX, GLRXP3, GLYR1, GMNN, GMPS, GMPSP1, GNAI2, GNAI3, GNG11, GNG7, GNPAT, GOLIM4, GOLPH3L, GPAA1, GPATCH3, GPI, GPR180, GPR37, GRPEL1, GRWD1, GSR, GSTO1, GTF2F1, GTF2H2B, GTF2H3, GTF2IP1, GTF3C1, GTF3C2, GTSE1, GYG1, H2AX, H2BC12, H3-3B, H3P16, H3P6, H4C3, HACD1, HADH, HAPLN3, HAS3, HAT1, HCFC1, HCFC1R1, HCFC2, HDAC3, HDGF, HEATR3, HEATR5B, HECA, HELLS, HERC4, HIF1A, HINT3, HJURP, HMGA1, HMGA1P8, HMGB1, HMGB3, HMGCR, HMGCS1, HMGN1P30, HMOX2, HMSD, HMX2, HNRNPA1P2, HNRNPA1P35, HNRNPA1P7, HNRNPA2B1, HNRNPD, HNRNPH1, HNRNPH2, HNRNPL, HOXA13, HOXB3 (PMID 26191083)
- HSCB, HSD17B4, HSD17B6, HSD17B7P2, HSDL2, HSP90B3P, HSPE1, HYAL1, HYOU1, ICA1L, ID2, ID3, IDI1, IER5, IFFO2, IFI27L1, IGBP1, IGF2BP3, IGFBP4, IL11, ILF2, IMMT, INCENP, INF2, ING2, INO80E, INPP5A, INSIG1, INTS13, IP6K2, IPO4, IPO5, IPO7P2, IPO9, IQCK, IQGAP1, IREB2, IRF2BPL, ITGB1BP1, ITGB3BP, ITPRID2, JAZF1, JOSD2, JPT1, KAT2A, KAT2B, KAT6A, KDM5B, KIAA1586, KIF11, KIF14, KIF15, KIF1B, KIF20A, KIF20B, KIF4A, KIFC1, KLHL4, KLHL8, KLK4, KMT2A, KPNA2, KPNA5, KRR1, KRT18, KRT18P48, KRT19, KRT23, KRT8, KRT8P45, KRT8P47, KRT8P9, KTN1, LAMP2, LANCL1, LCLAT1, LDAH, LDHA, LDHB, LDLR, LEMD3, LENG1, LENG8, LGALS1, LGALSL, LHX2, LIMA1, LIN7C, LIPG, LITAF, LMAN2L, LMBR1, LMF2, LMNA, LMNB1, LPIN1, LRBA, LRRC59, LRRC8C, LSM3, LSM6, LUC7L3, LY6E, LYAR, LYG1, LYPD6, LYPD6B, LYPLA2, MAGEB2, MAIP1, MANF, MAP2K3, MAP7D2, MAPK1, MAPK3, MAPRE2, MAPRE3, MARCKSL1, MATCAP2, MAVS, MAZ, MBOAT7, MCM2, MCM3, MCM4, MCM5, MCMBP, MCRIP2, MCUR1, MED9, MESP1, METAP2, METTL13, METTL3, METTL9, MGRN1, MICU1, MID1IP1, MIR100HG, MIR1228, MIR130A, MIR586, MIS18A, MIS18BP1, MIX23, MKRN1, MLF1, MMS19, MNAT1, MOSPD1 (PMID 26191083)
- MPDU1, MPHOSPH6, MPP1, MPV17L, MPZL1, MRGBP, MRPL12, MRPL14, MRPL15, MRPL2, MRPL40, MRPL47, MRPL48, MRPL52, MRPL55, MRPL58, MRPS11, MRPS5, MRPS6, MRPS7, MRPS9, MSH2, MSMO1, MSN, MSX2, MTA2, MTAP, MTCH1, MTF2, MTLN, MVK, MXD1, MYBBP1A, MYC, MYO1B, MYOF, MYPN, NAA38, NAA50, NACA, NACA4P, NACC1, NAP1L1, NAT14, NCAPG, NUCLEOLIN, NDC1, NEK2, NELFCD, NES, NET1, NEU1, NEXN, NGDN, NIFK, NIPSNAP2, NISCH, NIT1, NKX6-2, NMD3, NME7, NMU, NNT, NOA1, NOC2L, NOL8, NOLC1, NOMO1, NOP14, NOP56, NOSIP, NPEPPS, NPM1P25, NPM1P28, NPM1P34, NPM1P35, NPM1P46, NR2F2, NRDC, NRP1, NSA2, NSUN2, NT5C3A, NTRK1, NUDCD2, NUDT11, NUDT21, NUF2, NUP107, NUP153, NUP188, NUP93, NUSAP1, NXT2, OAT, OGDHL, OGFR, OLFML2A, OR51B4, ORMDL1, OSBP, OSBPL8, OTUB1, OXCT2, OXSM, PA2G4, PABIR2, PABPC1P4, PABPC4, PACC1, PACS1, PAPSS2, PARL, PBK, PCNA, PCNX1, PCOLCE2, PDCL3, PDHX, PDIA4, PDK3, PDSS1, PEBP1, PEBP1P2, PELI1, PER1, PET100, PEX14, PFDN1, PFKM, PGAM4, PGK1, PGRMC2, PHAX, PHB2, PHRF1, PHTF2, PIF1, PIGW, PIMREG, PIN4, PIP4P2, PISD, PKM, PKMYT1, PLEK2, PLEKHB1, PLEKHF1, PLIN5, PLK4 (PMID 26191083)
- PLRG1, PLS1, PLS3, PLXNB2, PMM2, PNISR, PNKP, PNN, PNPLA6, POGLUT1, POLD1, POLG, POLQ, POLR1E, POLR2A, POLR2B, POLR2D, POLR3B, POLR3E, POLRMT, POP4, POTEF, POTEKP, POTEM, PPFIA4, PPHLN1, PPIA, PPIAL4A, PPIAP33, PPL, PPP1R10, PPP2R1A, PPP2R5D, PPP3CA, PPP3CB, PPP6C, PPP6R1, PRADC1, PRAG1, PRCC, PRDM8, PRDX2, PRDX3, PRIM1, PRKAG1, PRKAR1A, PRKAR1B, PRMT2, PROCR, PRP4K, PRPF3, PRPF31, PRPS2, PRR13P1, PRRC2A, PRSS23, PSD, PSMA2, PSMC1P4, PSMC1P9, PSMC6, PSME1, PSME3, PSMG1, PTMA, PTMAP8, PTMS, PTOV1, PTPN2, PTRHD1, PTTG1, PTTG3P, PUM1, PUS3, PXDN, PXN, PYCR3, QSOX1, QTGAL, R3HDM1, RAB10, RAB17, RAB1B, RAB2A, RAB35, RAB5IF, RAD21, RADX, RALGAPA1, RANBP1, RANBP10, RAP1BL, RAP2A, RAPGEF5, RASSF2, RAVER1, RBIS, RBM12, RBM15, RBM24, RBM34, RBM42, RBM5, RBMX2, RBP7, RDH10, RDH5, RDX, RECQL4, RGMA, RGS10, RHOBTB3, RIF1, RILPL2, RMDN3, RMP24, RNASEH2B, RNF26, RNF40, RNU4ATAC, RNU6-1, RNU6-15P, RNY1, RNY4, RP2, RPF1, RPF2P1, RPL10A, RPL10AP6, RPL12P14, RPL12P38, RPL13A, RPL13AP6, RPL15, RPL15P20, RPL15P3, RPL17P22, RPL17P33, RPL17P36, RPL17P39, RPL17P8, RPL19P12, RPL19P9, RPL21P14, RPL21P45, RPL21P87, RPL23, RPL23A, RPL23AP21, RPL23AP44 (PMID 26191083)
- RPL23AP61, RPL23AP64, RPL23AP87, RPL26, RPL26L1, RPL26P16, RPL26P30, RPL26P33, RPL26P6, RPL28P5, RPL29, RPL29P6, RPL32P11, RPL35P1, RPL35P5, RPL36A, RPL36AL, RPL36AP37, RPL36AP44, RPL36AP8, RPL36P14, RPL36P5, RPL3P7, RPL5P1, RPL6, RPL6P27, RPL7, RPL7AP53, RPL7AP70, RPL7P32, RPL7P59, RPL7P9, RPP25, RPPH1, RPS13, RPS13P2, RPS15AP11, RPS15AP34, RPS19BP1, RPS21, RPS23, RPS23P8, RPS25, RPS26P35, RPS26P50, RPS26P53, RPS26P54, RPS27AP16, RPS27P1, RPS27P13, RPS27P23, RPS27P29, RPS27P7, RPS27P9, RPS29P16, RPS29P9, RPS3AP44, RPS3P3, RPS4XP11, RPS6KA4, RPS6KC1, RPS7, RPS7P11, RPS8, RPS8P10, RPSAP30, RRAGD, RRAS2, RRM1, RRM2, RRP12, RRP1B, RRP7A, RRS1, RSBN1, RSBN1L, RTKN2, RTN4, RTN4IP1, RTTN, RUNDC1, RUVBL2, S100A14, S100A16, S100A3, S1PR5, SAFB2, SAMD4B, SAP30L, SARNP, SATB2, SBDS, SBNO2, SC5D, SCAND1, SDF4, SDHDP2, SEC23IP, SEC24D, SEC31A, SEC63, SEMA3A, SEMA3C, SERF1B, SETD1A, SETD9, SETMAR, SETSIP, SF3A2, SF3B2, SF3B5, SFPQ, SFR1, SFRP1, SFXN1, SGO1, SGTA, SH2D3A, SH3BGRL, SH3GL3, SH3GLB1, SINHCAF, SIRT7, SKIC3, SKP2, SLC16A3, SLC19A1, SLC1A4, SLC25A15, SLC25A19, SLC25A46, SLC25A5, SLC29A1, SLC30A1, SLC35B2, SLC38A10, SLC39A1, SLC45A3, SLC4A2, SLC4A7, SLCO4A1, SLFN12, SLMAP, SLU7, SMAP1, SMARCA1, SMARCD1, SMC3, SMG7, SMIM11 (PMID 26191083)
- SMIM13, SMIM30, SMS, SNHG1, SNHG12, SNHG4, SNHG8, SNHG9, SNORA1, SNORA12, SNORA32, SNORA3A, SNORA3B, SNORA41, SNORA50C, SNORA61, SNORA67, SNORD100, SNORD114-1, SNORD13, SNORD14C, SNORD16, SNORD25, SNORD30, SNORD31, SNORD32A, SNORD33, SNORD36A, SNORD36C, SNORD4A, SNORD56, SNORD57, SNORD65, SNORD80, SNORD89, SNORD96A, SNORD99, SNRNP40, SNRNP70, SNRPA, SNRPGP10, SNW1, SNX17, SNX5, SNX5P1, SNX8, SOAT1, SOD1, SORD, SOX21, SPACA6, SPAG5, SPC24, SPC25, SPCS3, SPINK2, SPRY4, SPTAN1, SPTBN1, SPTSSB, SQLE, SRRM1P1, SRSF2, SRSF3, SRSF7, SRSF9, SSBP4, ST13P18, ST13P4, ST3GAL5, STAG2, STARD3NL, STARD4, STARD7, STAT1, STIM1, STIP1, STK11, STK26, STMN1, STT3A, STT3B, STUB1, STX12, STX1A, SUPT16H, SUPT5H, SUPT6H, SYAP1, SYCE1L, SYNCRIP, SYT17, TACC3, TAF1D, TAF2, TAF4B, TAPT1, TARDBP, TBC1D10A, TBC1D10B, TBCD, TBCK, FASTKD4, TBX2, TCEAL1, TCEAL8, TCEAL9, TCTA, TDP1, TENT5B, TFAP2C, TFRC, THOP1, TIAL1, TICAM2, TICRR, TK1, TLCD1, TLN1, TLNRD1, TM4SF18, TM9SF3, TMED10, TMEM126B, TMEM131L, TMEM135, TMEM208, TMEM39A, TMEM63B, TMEM67, TMEM69, TMEM87A, TMSB15A, TMSB15B, TMT1B, TNFSF9, TNRC6A, TOMM5, TOP1, TOP1P2, TOP2A, TOR4A, TPI1, TPI1P1, TPM3P5, TPM3P9, TPX2, TRA2B, TRAPPC14, TRAPPC5 (PMID 26191083)
- TRIB2, TRIM21, TRIM28, TRIM44, TRIM5, TRIP12, TRIQK, TRIR, TRMT6, TROAP, TSC22D2, TSC22D4, TSNAX, TSPAN13, TSPAN15, TSPAN7, TTK, TUBA4A, TUBB4B, TUBBP1, TUBGCP2, TUFM, TUT7, TWNK, TXNL4A, TXNRD1, TYMSOS, U2AF2, UAP1L1, UBA1, UBA6, UBALD1, UBE2T, UBE3B, UBP1, UBR3, UBR7, UBTD1, UCA1, UCHL3, UCHL5, UCKL1, UHRF1, UNC45A, UNC93B1, UNC93B4, UPK1B, UQCC3, UQCC5, UQCRB, UQCRC2, UQCRFS1, UQCRFS1P1, UQCRHP2, USP5, UXT, VAMP3, VASP, VCP, VDAC1, VPS18, VPS26B, VPS4A, VPS72, VRK1, VTRNA1-2, WAPL, WBP11, WDR4, WDR43, WDR48, WDR62, WDR77, WLS, WNT7B, XAB2, XRN2, YBEY, YEATS2, YPEL3, YTHDF2, YWHAE, ZBTB17, ZBTB20, ZBTB5, ZBTB8OSP2, ZC3H4, ZC4H2, ZCCHC12, ZFAND5, ZFC3H1, ZFYVE21, ZIC2, ZNF165, ZNF215, ZNF280D, ZNF365, ZNF385A, ZNF444, ZNF512, ZNF557, ZNF580, ZNF627, ZNF679, ZNF680, ZNF697, ZNF702P, ZNF775, ZNRD2, ZSCAN5A, ZSWIM1 (PMID 26191083)

ICG 001 affects the expression of mRNA:
- APH1B, ARL2, B3GALT6, B4GALNT1, C2orf69, CCDC24, CENPU, CTHRC1, CTNNAL1, CYB5A, DNTTIP1, EMP1, ENDOG, EPB41L4A-AS1, ERRFI1, FLAD1, FOXQ1, GDI1, GLIPR2, HACD4, HGS, HNRNPM, IFI6, ISG20, KLHL24, KRT18P31, LYN, MCRIP1, MEX3B, MIGA1, MRPL1, MSRB3, MYEOV, MYO9B, NFIL3, NFKB1, NPIPB4, NPW, NRBF2, NREP, NT5E, OLMALINC, POP1, POP7, PRR13P3, PSPC1, RAB5C, RAB8B, RPL6P10, SAT1, SEPTIN3, SEZ6L2, SKP1, SLC20A1, SLC25A37, SMYD3, SOX4, STARD10, STING1, SYTL2, TRIOBP, TUBBP2, USP49, UTP18, VMA12, VRK1, XRCC3, YPEL5, ZNF773 (PMID 26191083)

ICG 001 affects the localization of protein:
- CTNNB1 (PMID 35385194)

Interactions in context:
- ICG 001 inhibits the reaction [AGT protein results in increased expression of ACE protein] (PMID 28578904)
- ICG 001 inhibits the reaction [AGT protein results in increased expression of ACTA2 protein] (PMID 28578904)
- ICG 001 inhibits the reaction [AGT protein affects the localization of CTNNB1 protein] (PMID 28578904)
- ICG 001 inhibits the reaction [AGT protein results in decreased expression of CDH1 protein] (PMID 28578904)
- ICG 001 inhibits the reaction [AGT protein results in decreased expression of NFE2L2 protein] (PMID 28578904)
- ICG 001 inhibits the reaction [AGT protein results in increased expression of AGT protein] (PMID 28578904)
- ICG 001 inhibits the reaction [AGT protein results in increased expression of AGTR1A protein] (PMID 28578904)
- ICG 001 inhibits the reaction [AGT protein results in increased expression of and results in increased activity of CTNNB1 protein] (PMID 28578904)
- ICG 001 inhibits the reaction [AGT protein results in increased expression of CCL2 protein] (PMID 28578904)
- ICG 001 inhibits the reaction [AGT protein results in increased expression of COL3A1 protein] (PMID 28578904)
- ICG 001 inhibits the reaction [AGT protein results in increased expression of CTNNB1 mRNA] (PMID 28578904)
- ICG 001 inhibits the reaction [AGT protein results in increased expression of PTGS2 protein] (PMID 28578904)
- ICG 001 inhibits the reaction [AGT protein results in increased expression of RELA protein] (PMID 28578904)
- ICG 001 inhibits the reaction [AGT protein results in increased expression of REN protein] (PMID 28578904)
- ICG 001 inhibits the reaction [AGT protein results in increased expression of S100A4 protein] (PMID 28578904)
- ICG 001 inhibits the reaction [AGT protein results in increased expression of VIM protein] (PMID 28578904)
- ICG 001 inhibits the reaction [AGT protein results in increased expression of WNT1 mRNA] (PMID 28578904)
- ICG 001 promotes the reaction [Losartan inhibits the reaction [AGT protein results in increased expression of MMP7 protein]] (PMID 28578904)
- ICG 001 promotes the reaction [Losartan inhibits the reaction [AGT protein results in increased expression of SNAI1 protein]] (PMID 28578904)
- [Losartan co-treated with ICG 001] inhibits the reaction [AGT protein results in decreased expression of NPHS2 protein] (PMID 28578904)
- [Losartan co-treated with ICG 001] inhibits the reaction [AGT protein results in increased expression of S100A4 protein] (PMID 28578904)
- Losartan promotes the reaction [ICG 001 inhibits the reaction [AGT protein results in increased expression of COL3A1 protein]] (PMID 28578904)
- Losartan promotes the reaction [ICG 001 inhibits the reaction [AGT protein results in increased expression of MMP7 protein]] (PMID 28578904)
- Losartan promotes the reaction [ICG 001 inhibits the reaction [AGT protein results in increased expression of SNAI1 protein]] (PMID 28578904)
- ICG 001 inhibits the reaction [[Microplastics results in increased abundance of Polystyrenes analog] which results in decreased expression of CDH1 protein] (PMID 39053876)
- ICG 001 inhibits the reaction [[Microplastics results in increased abundance of Polystyrenes] which results in decreased expression of CDH1 protein] (PMID 39053876)
- [Glucose co-treated with ICG 001] results in decreased expression of CTNNB1 protein (PMID 35385194)
- ICG 001 affects the reaction [RORB protein affects the reaction [Arsenic Trioxide affects the expression of CTNNB1 protein]] (PMID 38797699)
- [ICG 001 co-treated with Glucose] affects the localization of CTNNB1 protein (PMID 35385194)
- Panax notoginseng extract inhibits the reaction [[Glucose co-treated with ICG 001] results in decreased expression of CTNNB1 protein] (PMID 35385194)
- Panax notoginseng extract inhibits the reaction [[ICG 001 co-treated with Glucose] affects the localization of CTNNB1 protein] (PMID 35385194)
- [Glucose co-treated with ICG 001] results in decreased expression of FLT1 protein (PMID 35385194)
- Panax notoginseng extract inhibits the reaction [[Glucose co-treated with ICG 001] results in decreased expression of FLT1 protein] (PMID 35385194)
- [Glucose co-treated with ICG 001] results in decreased phosphorylation of GSK3B protein (PMID 35385194)
- Panax notoginseng extract inhibits the reaction [[Glucose co-treated with ICG 001] results in decreased phosphorylation of GSK3B protein] (PMID 35385194)
- ICG 001 affects the reaction [RORB protein affects the reaction [Arsenic Trioxide results in decreased expression of NANOG protein]] (PMID 38797699)
- ICG 001 affects the reaction [RORB protein affects the reaction [Arsenic Trioxide results in decreased expression of POU5F1 protein]] (PMID 38797699)
- ICG 001 affects the reaction [RORB protein affects the reaction [Arsenic Trioxide results in decreased expression of PROM1 protein]] (PMID 38797699)
- ICG 001 affects the reaction [RORB protein affects the reaction [Arsenic Trioxide results in decreased expression of SOX2 protein]] (PMID 38797699)
- ICG 001 inhibits the reaction [[Microplastics results in increased abundance of Polystyrenes analog] which results in increased expression of VIM protein] (PMID 39053876)
- ICG 001 inhibits the reaction [[Microplastics results in increased abundance of Polystyrenes] which results in increased expression of VIM protein] (PMID 39053876)

Effects on cell and tissue processes:
- ICG 001 affects the reaction [RORB protein affects the reaction [Arsenic Trioxide results in decreased cell-cell adhesion]], in Neurons, Cell Line, Tumor (PMID 38797699)
- [Glucose co-treated with ICG 001] results in increased negative regulation of angiogenesis, in Human Umbilical Vein Endothelial Cells (PMID 35385194)
- Panax notoginseng extract inhibits the reaction [[Glucose co-treated with ICG 001] results in increased negative regulation of angiogenesis], in Human Umbilical Vein Endothelial Cells (PMID 35385194)
- [Glucose co-treated with ICG 001] results in increased positive regulation of apoptotic process, in Human Umbilical Vein Endothelial Cells (PMID 35385194)
- Panax notoginseng extract inhibits the reaction [[Glucose co-treated with ICG 001] results in increased positive regulation of apoptotic process], in Human Umbilical Vein Endothelial Cells (PMID 35385194)
